# Ncoa3 (nuclear receptor coactivator 3)

Organism: Mus musculus
Source: TRRUST v2
Content: regulatory links found by sentence-based text mining and checked by hand

Activated targets (6):
- Klf4 (Kruppel-like transcription factor 4 (gut)): PMID 24115386
- Nanog (Nanog homeobox): PMID 24115386
- Nfkbia (nuclear factor of kappa light polypeptide gene enhancer in B cells inhibitor, alpha): PMID 15811852
- Nr0b1 (nuclear receptor subfamily 0, group B, member 1): PMID 24115386
- Pparg (peroxisome proliferator activated receptor gamma): PMID 17098861
- Tbx3 (T-box 3): PMID 24115386

Targets, direction not stated (3):
- Npas2 (neuronal PAS domain protein 2): PMID 14645221
- Clock (clock circadian regulator): PMID 14645221
- Igfbp3 (insulin-like growth factor binding protein 3): PMID 18212051
